(2S)-4-ethenyl-2,3-dihydro-1H-pyrrole-2-carboxylate (cpd48366) in ModelSEED biochemistry

formula C7H9NO2, charge 0, mass 139.154; SMILES C=CC1=C[NH2+][C@H](C(=O)[O-])C1; InChIKey QDLKYOFKRMDMOG-LURJTMIESA-N

Synonyms: 3-vinyl-2,3-pyrroline-5-carboxylate; 3-vinyl-2,3-pyrroline-5-carboxylic acid; 4-ethenyl-2,3-dihydro-1H-pyrrole-2-carboxylate; VPCA

MetaCyc CPD-22823

Formed in:
- H2O + 4-(3-carboxy-3-oxo-propenyl)-2,3-dihydro-1H-pyrrole-2-carboxylate => H+ + Oxalate + (2S)-4-ethenyl-2,3-dihydro-1H-pyrrole-2-carboxylate (rxn60329)
Consumed in:
- S-Adenosyl-L-methionine + (2S)-4-ethenyl-2,3-dihydro-1H-pyrrole-2-carboxylate <=> S-Adenosyl-homocysteine + H+ + (2S)-4-(prop-1-en-1-yl)-2,3-dihydro-1H-pyrrole-2-carboxylate (rxn60432)